TUBB4B: pathway-derived functional interactions
Reactome functional interaction network. Organism: Homo sapiens.

- TUBB4B acts on [catalysis] RAB8A.
- TUBB4B is acted on by [activation] SEPTIN2.
- TUBB4B is acted on by [catalysis, same complex, shared input] PLK1.
- TUBB4B is acted on by [catalysis, same complex] HTT.
- TUBB4B is functionally linked, without direction, to [same complex, shared input] AHI1, AJUBA, B9D1, B9D2, BORA, C2CD3, CC2D2A, CCT2, CCT3, CCT4, CCT5, CCT6A, CCT7, CCT8, CEP164, CEP83, CEP89, FBF1, HMMR, MARK4, MKS1, MZT1, MZT2A, MZT2B, NEDD1, NME7, NPHP1, NPHP4, NUMA1, PFDN1, PFDN2, PFDN4, PFDN5, PFDN6, RAB11A, RAB3IP, RPGRIP1L, SCLT1, TBCA, TBCC, TBCD, TBCE, TCP1, TCTN1, TCTN2, TCTN3, TMEM216, TMEM67, TPX2, TTBK2, TUBA1A, TUBA1B, TUBA1C, TUBA3D, TUBA3E, TUBA4A, TUBA4B, TUBA8, TUBAL3, TUBG1, TUBG2, TUBGCP2, TUBGCP3, TUBGCP4, TUBGCP5, TUBGCP6, VBP1.
- TUBB4B is functionally linked, without direction, to [same complex] ACTR1A, AKAP9, ALMS1, AURKA, CCP110, CDK1, CDK5RAP2, CEP131, CEP135, CEP152, CEP162, CEP192, CEP250, CEP290, CEP41, CEP43, CEP57, CEP63, CEP70, CEP72, CEP76, CEP78, CEP97, CETN2, CKAP5, CLASP1, CNTRL, CPAP, CSNK1D, CSNK1E, DCTN1, DCTN2, DCTN3, DNAH3, DNAH5, DNAH7, DNAH8, DNAI2, DNAL4, DYNC1H1, DYNC1I1, DYNC1I2, DYNC1LI1, DYNC1LI2, DYNLL1, DYNLL2, HAP1, HAUS1, HAUS2, HAUS3, HAUS4, HAUS5, HAUS6, HAUS7, HAUS8, HSP90AA1, IQCB1, KIF24, MAPRE1, NDE1, NEK2, NINL, ODF2, OFD1, PAFAH1B1, PCM1, PCNT, PLK4, PPP2R1A, PRKACA, PRKAR2B, SDCCAG8, SFI1, SSNA1, TUBB, TUBB4A, YWHAE, YWHAG.
- TUBB4B is inhibited by (-) [inhibition] ARL2.